Pathway figure: Mcl-1 Inhibition: Managing Malignancy in Multiple Myeloma
Paper: Mcl-1 Inhibition: Managing Malignancy in Multiple Myeloma. Omar S. Al-Odat, et al. Front Pharmacol. 2021;12:699629. PMC8327170, F3
Candidate Homo sapiens genes, from OCR of the figure and alias matching: TRAF3, IGF1, IGF1R
Candidate Mus musculus genes, from OCR of the figure and alias matching: Ifna, Stat3, ras, Traf3

Caption: Bone marrow microenvironment (BMM) in MM. BMM facilitates the long term survival of MM. Stromal cells in BM regulate anti-apoptotic proteins by secreting a variety of signaling molecules including IL-6 and IFN-α that trigger JAK/STAT pathway, leading to the upregulation of Mcl-1, Bcl-xL, and VEGF. VEGF promotes IL-6 induction in neighboring BMCs. Furthermore, IL-6 induces survival of MM cells via Ras/MAPK pathway, which modulates the expression of Mcl-1 The tumor necrosis factor (TNF) family including BAFF and APRIL are other stimuli from the BMM that induce expression of both Mcl-1 and Bcl-2 via tumor necrosis factor receptor-associated factors (TRAFs) including BAFF-R, BCMA, and TACI. IGF-1 is another stimulus that acts by downregulating Bim, leading to release Mcl-1. MM cases have shown chromosomal amplification of 1q21 region, where the gene coding for Mcl-1 and IL-6R are located.
